NAD+ + Dihydro-lipoylprotein = NADH + Lipoylprotein ( Glycine and Serine metabolism )

Organism: Homo sapiens
Source: INOH (Pathway Commons 12) MI0035742

Steps:

(1) Oxidation/reduction
Reaction: NADH + Lipoylprotein <=> Dihydro-lipoylprotein + NAD+
Compartment: cell
Enzyme or catalyst: DLD

Genes (1): DLD